Pathway figure: FGF15 in Hepatic Surgery in the Presence of Tumorigenesis: Dr. Jekyll or Mr. Hyde?
Paper: Role of FGF15 in Hepatic Surgery in the Presence of Tumorigenesis: Dr. Jekyll or Mr. Hyde?. Albert Caballeria-Casals, et al. Cells. 2021 Jun;10(6):1421. PMC8228386, F2
Candidate Homo sapiens genes, from OCR of the figure and alias matching: STAT2, STAT3, FGFR4, FGF19

Caption: Liver regeneration process mediated by BAs. FGF19 is secreted by enterocytes post-LT or PH in response to transient BAs overdose. When FGF19 reaches the liver via the portal vein, it binds to FGFR4 and mediates proliferation signals. FGF19: fibroblast growth factor 19; FGFR4: fibroblast growth factor 4; Stat3: signal transducer and activator of transcription 3; Fox M1: forkhead box M1; PI3K/AKT: phosphoinositide 3-kinase/protein kinase B; MAPK: mitogen-activated protein kinases; ERK1/2: extracellular signal-regulated protein kinases 1 and 2; Hippo/YAP pathway; hFXR: hepatic farnesoid X receptor; BA: bile acid; LT: liver transplantation; PH: partial hepatectomy; eFXR: enterocyte farnesoid X receptor.
